Possible Homo sapiens genes, matched automatically to the figure's text: EGF, HBEGF, TGFA, GSK3B, BAD, MTOR

Caption: General features of the HER family. EGFR, HER3, HER4 have intact ligand binding sites. HER2 fails to bind any known ErbB ligands and HER3 has impaired catalytic activity. Two main strategies to target HER receptors for cancer treatment include monoclonal antibody (mAb) and tyrosine kinase inhibitor (TKI) approaches. The HER2-HER3 heterodimer is considered the most potent HER pair as an oncogenic unit and is illustrated as a representative dimer. Two key signaling pathways activated by the HER family dimers are the MAPK pathway and the PI3 K/Akt pathway. Activation of HER3 leads to transcription of genes that drive cell proliferation, migration, differentiation and angiogenesis [, ].
Paper: Advances in Targeting HER3 as an Anticancer Therapy. Ning Jiang, et al. Chemother Res Pract. 2012;2012:817304. PMC3502787, Figure 1
Pathway figure: General features of the HER family
